Metabolic reprogramming and epigenetic modifications on the path to cancer
Metabolic reprogramming and epigenetic modifications on the path to cancer. Linchong Sun, et al. Protein Cell. 2022 Dec;13(12):877-919. PMC9243210, F2

An overview of metabolic connections to epigenetic remodeling. Nutrients such as glucose, fatty acids, and amino acids are metabolized by cells to produce a variety of metabolites, such as acetyl-CoA, NAD+, SAM, α-KG, ATP, and succinate, which function as substrates or cofactors to modify chromatin and proteins. Specifically, 1) UDP-GlcNAc, as a donor substrate derived from the HBP pathway integrating glucose, glutamine, fatty acid (acetyl-CoA), and nucleotide metabolism (UDP), is catalyzed by OGT for GlcNAcylation modification, and OGA controls the reverse reaction. 2) Lactate generates lactyl-CoA, which contributes a lactyl group to lysine residues of histone proteins through p300, generating a novel modification called lactylation. 3) Glucose-, fatty acid-, amino acid-, and acetate-derived acetyl-CoA are widely involved in acetylation modification. Histone acetylation is catalyzed by HATs, and the reverse reaction is mediated by lysine deacetylases (HDAC and SIRT). 4) Based on the ratio of ATP:AMP, AMPK is required for the phosphorylation of histones under various stress conditions. 5) Histone lysine β-hydroxybutyrylation (Kbhb) depends on the metabolite β-hydroxybutyrate (βOHB), which is produced by the ketone body metabolic pathway. The enzymes involved in acetylation modification mediate this reversible reaction. 6) Citrulline is categorized into two types: free citrulline from the arginine-coupled urea cycle and the guanidine dehydration of arginine residues on proteins to create citrulline residues. Histone citrullination is a PTM that converts arginine residues to citrulline via PAD enzymes, which are Ca2+-dependent. 7) TCA cycle-derived succinyl-CoA is the major substrate for succinylation, and the opposite reaction is mediated by KAT2A, CPT1A, and SIRT5. 8) Reversible chromatin methylation is coupled with SSP, the folate cycle, and the methionine cycle. SAM is the substrate for HMTs and DNMTs, leading to the production of SAH. Succinate, fumarate, and 2-HG inhibit the demethylases HDMs and TETs, which catalyze the demethylation reaction in an α-KG-dependent manner. In addition, NAD+ and NADH transitions are involved in modifications such as acetylation, β-hydroxybutyrylation, and succinylation

Candidate Homo sapiens genes, from OCR of the figure and alias matching: OGT, OGA, KAT2A
